Relations between molecules in a Homo sapiens pathway from INOH.
These relations were computed from reaction records, so a cited paper may support only one of the underlying steps. Where INOH names a whole class, such as kinases, every member is listed, tested or not.

1-phosphatidyl-1D-myo-inositol 3,4,5-trisphosphate is used to produce 1-phosphatidyl-1D-myo-inositol 4,5-bisphosphate [PMID 15653324, 15734146, 16307172, 16899554, 17364197, 17373657 and 6 more].

Genes (0): 
Small molecules (2): 1-phosphatidyl-1D-myo-inositol 3,4,5-trisphosphate; 1-phosphatidyl-1D-myo-inositol 4,5-bisphosphate

Pathway: AKT(PKB) activation signaling ( Insulin receptor signaling (C. elegans) )